MiR-155 targets AGTR1 resulting in reduced NFKB signaling and CXCR4 levels thereby attenuating their associated oncogenic properties
Targeting AGTR1/NF-κB/CXCR4 axis by miR-155 attenuates oncogenesis in glioblastoma. Anukriti Singh, et al. Neoplasia. 2020 Oct;22(10):497-510. PMC7481885, F6

MiR-155 targets AGTR1 resulting in reduced NF-κB signaling and CXCR4 levels thereby attenuating their associated oncogenic properties. Schematic representation of AGTR1 downstream signaling leading to activation of NF-κB pathway which in turn increases CXCR4 expression and mediates feedback upregulation of AGTR1 (left panel). Right panel depicts post-transcriptional regulation of AGTR1 via miR-155 which leads to reduced NF-κB signaling, decrease in CXCR4 expression and inhibition of feedback regulatory loop. Collectively, miR-155 disrupts the oncogenic NF-κB/CXCR4/AGTR1 signaling axis in GBM thereby decreasing AGTR1-mediated tumorigenesis.

Automatic matches of the figure's words to Homo sapiens gene names (unchecked): CXCR4, AGTR1, IKBKB, CHUK, NFKB1, NFKB2, REL, RELA, RELB
